Pathway figure: Mapping the S1P-S1PR1signaling pathway in differentiated SGBS and 3T3-L1 adipocytes
Paper: Effects of Sphingosine-1-Phosphate on Cell Viability, Differentiation, and Gene Expression of Adipocytes. Xiyuan Wu, et al. Int J Mol Sci. 2020 Dec;21(23):9284. PMC7730007, Figure 8
Possible Homo sapiens genes, matched automatically to the figure's text: SPHK2, SMPD2, PLCB1, AKT2, PLCB2, AKT3, MAPK4, MAPK7

Caption: Mapping the S1P-S1PR1signaling pathway in differentiated SGBS and 3T3-L1 adipocytes. WikiPathway was used to identify and visualize genes involved in the S1P-S1PR1signaling axis in S1P-treated differentiated SGBS and 3T3-L1 adipocytes compared to the vehicle control. S1PR1 refers to sphingosine-1-phosphate receptor 1.
